Organism: Homo sapiens
Modification: phosphorylation

Substrates and sites (the sources may list a subunit or partner of the modifying enzyme):
- CFL1: Ser3 [HPRD, KEA, PhosphoSite, REACH, SIGNOR, Sparser, phosphoELM; PMID 11340065, 11418599, 11925442, 18491316, 18578522, 18669648, 18702456, 19413330, 19651622, 20058876, 20068231, 9655398, 25784483]
- CFL2: Ser3 [SIGNOR; PMID 11418599]
- DSTN: Ser3 [HPRD, KEA, PhosphoSite, SIGNOR; PMID 11418599, 19413330, 19651622, 20068231]

Enzyme: TESK2
Protein name: Dual specificity testis-specific protein kinase 2